Text mining of the figure suggests these Drosophila melanogaster genes: prn, Nak, na, Orco, pr, Snmp1

Caption: Detection of volatile pheromones on the antenna. (A) The antenna of insect carries numerous hair-like extensions of the cuticle termed sensilla. Olfactory neurons extend their ciliary dendrites into the sensillum shaft that is filled with sensillum lymph. A subset of sensilla house pheromone-responsive neurons (PRNs). Support cells associated with the sensory neurons produce pheromone-binding proteins (PBPs) and secrete large quantities of PBPs into the aqueous sensillum lymph. (B,C) Volatile pheromones entering the sensillum through cuticle pores are supposed to be taken over by PBPs that solubilize the mostly hydrophobic molecules in the lymph and transfer them to a given pheromone receptor (PRx). Different models have been suggested for insect pheromone signal transduction. Based mainly on results from studies using Drosophila melanogaster (; ), a purely ionotropic mechanism has been proposed (B). After reaching the dendritic membrane of a PRN, the ligand-loaded PBP is supposed to interact with the sensory neuron membrane protein 1 (SNMP1). SNMP1 acts as co-receptor mediating the release of pheromones from PBPs and the transfer to the PRx that forms a channel complex with the OR co-receptor (Orco). Binding of the pheromone to the PRx opens the channel complex leading to an influx of cations into the cell. In an alternative model (C) mostly based on data from moths, notably the hawk moth Manduca sexta (; ), a role of the PRx/Orco complex as primary transduction channel is challenged. Instead, pheromone binding to the PRx is supposed to activate a G protein (Gq)/phospholipase C type β (PLCβ) signaling pathway that via the breakdown of phosphatidylinositol 4,5-bisphosphate (PIP2) into inositol 1,4,5-trisphosphate (IP3) and diacylglycerol (DAG) induces opening of several ion channels in the plasma membrane. The rise in IP3 rapidly opens a calcium-selective ion channel (CaC) evoking increased intracellular Ca2+ concentrations. This rapid rise in Ca2+ gates Ca2+-activated cation channels (CC) and increases the activity of protein kinase C (PKC). PKC is also activated by the rise of DAG. As a result, enhanced PKC activity leads to the opening of further CC.
Paper: Insect Pheromone Receptors – Key Elements in Sensing Intraspecific Chemical Signals. Jörg Fleischer, et al. Front Cell Neurosci. 2018;12:425. PMC6255830, FIGURE 1
Pathway figure: Detection of volatile pheromones on the antenna
